A biochemical reaction

[Equation]
Phytic acid + H2O <=> 1L-myo-Inositol 1,2,3,4,6-pentakisphosphate + Orthophosphate

[Compounds]
- H2O (C00001, H2O)
- Orthophosphate (C00009, H3PO4)
- Phytic acid (C01204, C6H18O24P6)
- 1L-myo-Inositol 1,2,3,4,6-pentakisphosphate (C15990, C6H17O21P5)

[Substrate-product pairs]
- Phytic acid / 1L-myo-Inositol 1,2,3,4,6-pentakisphosphate (RC00078)

Name of this reaction: myo-inositol-hexakisphosphate 5-phosphohydrolase
KEGG reaction R07583

[Enzymes]
- 5-phytase (EC 3.1.3.72)

[Cross-references]
- RHEA: 13004
